L-kynurenine degradation in Flavobacterium psychrophilum (strain ATCC 49511 / DSM 21280 / CIP 103535 / JIP02/86)

Class: Amino-acid degradation

Sub-pathway: L-alanine and anthranilate from L-kynurenine
Step 1 of 1: Kynureninase, gene kynU (FP2215), UniProt A6H1P7, EC 3.7.1.3
  L-kynurenine + H2O = anthranilate + L-alanine + H(+) [RHEA:16813]
  3-hydroxy-L-kynurenine + H2O = 3-hydroxyanthranilate + L-alanine + H(+) [RHEA:25143]
  Cofactors: pyridoxal 5'-phosphate
  Evidence for the pathway: by sequence model
